Targeting the estrogen pathway for the treatment and prevention of lung cancer
Targeting the estrogen pathway for the treatment and prevention of lung cancer. Timothy F Burns, et al. Lung Cancer Manag. 2014 Feb 1;3(1):43-52. PMC4226441, Figure 2

Estrogen action in non-small-cell lung cancer can occur through both genomic and nongenomic mechanisms in the lung. Nuclear ERs can be activated in a ligand-dependent manner by E2 binding to nuclear ERs at estrogen-responsive elements or AP-1 sites in the promoters of estrogen-regulated genes. Nongenomic estrogen action in the lungs occurs through rapid activation of EGFR in the cell membrane, which occurs through activation of Src and MMP cleavage of the EGFR proligands to activate EGFR and the ERK and Akt downstream signaling pathways. Both of these mechanisms of estrogen action in non-small-cell lung cancer led to cell proliferation and survival. Available strategies to target the estrogen signaling pathway for lung cancer treatment or prevention are shown in red and include: (A) inhibition of estrogen synthesis with aromatase inhibitors, such as anastrozole or exemestane; (B) downregulation of ERs using antiestrogens such as fulvestrant; and (C) targeting growth factor pathways that are activated by estrogens with agents such as gefitinib or erlotinib. These strategies can be used as single agents or in combination.E2: β-estradiol; EGFR: EGF receptor; ER: Estrogen receptor; HB: Heparin-binding; MMP: Matrix metalloproteinase.

Candidate Homo sapiens genes, from OCR of the figure and alias matching: HBEGF, TGFA, EGFR, SRC, GRB2
